amipurimycin biosynthetic gene cluster from Streptomyces novoguineensis (MIBiG BGC0002054)

Organism: Streptomyces novoguineensis (NCBI taxon 2586640)
Biosynthetic class: PKS; NRPS, Type I; saccharide
Locus: MK257770.1. Evidence linking the locus to the compound: Gene expression correlated with compound production; Knock-out studies
Annotation: completeness complete, quality questionable.

Compounds
- amipurimycin: C20H29N7O8, 496.0000 Da; SMILES C1C[C@H]([C@H](C1)N)C(=O)N[C@H]([C@H]2C[C@]([C@@H]([C@@H](O2)N3C=NC4=CN=C(N=C43)N)O)([C@H](CO)O)O)C(=O)O; bioactivity: antifungal, antibacterial; database ids npatlas:NPA021133

Genes, in cluster order
- apmA1 (QHW08538.1; 460 aa, - strand): Long-chain-fatty-acid--CoA ligase. predicted role: biosynthetic, additional; domain order AMP-binding
- apmA2 (QHW08540.1; 184 aa, - strand): hypothetical protein
- apmA3 (QHW08539.1; 397 aa, - strand): beta-ketoacyl-[acyl-carrier-protein] synthase family protein. predicted role: biosynthetic, additional; domain order PKS_KS(Iterative-KS)
- apmA4 (QHW08541.1; 169 aa, - strand): 3-hydroxyacyl-[acyl-carrier-protein] dehydratase. predicted role: biosynthetic, additional
- apmA5 (QHW08542.1; 155 aa, - strand): thioesterase
- apmA6 (QHW08543.1; 471 aa, - strand): aminotransferase. predicted role: biosynthetic, additional; domain order Aminotran_3
- apmA7 (QHW08544.1; 88 aa, - strand): acyl carrier protein. predicted role: biosynthetic, additional; domain order PP-binding
- apmA8 (QHW08545.1; 416 aa, - strand): ATP-grasp domain-containing protein. predicted role: biosynthetic, additional
- apmR1 (QHW08546.1; 270 aa, + strand): SARP family transcriptional regulator. predicted role: regulatory
- apmD (QHW08547.1; 203 aa, - strand): TIGR00730 family Rossman fold protein
- apmE (QHW08548.1; 244 aa, - strand): SDR family oxidoreductase. predicted role: biosynthetic, additional; domain order PKS_KR
- apmF (QHW08549.1; 207 aa, - strand): class I SAM-dependent methyltransferase. predicted role: biosynthetic, additional
- apmB1 (QHW08550.1; 360 aa, - strand): HAD-IIIC family phosphatase. predicted role: biosynthetic, additional
- apmB2 (QHW08551.1; 376 aa, - strand): acyl-CoA dehydrogenase. predicted role: biosynthetic, additional; domains Acyl-CoA_dh_N, Acyl-CoA_dh_M, Acyl-CoA_dh_1
- apmB3 (QHW08552.1; 87 aa, - strand): acyl carrier protein. predicted role: biosynthetic, additional; domain order PP-binding
- apmB4 (QHW08553.1; 280 aa, - strand): 3-hydroxybutyryl-CoA dehydrogenase. predicted role: biosynthetic, additional
- apmB5 (QHW08554.1; 1001 aa, - strand): polyketide synthase. predicted role: biosynthetic; domain order PKS_KS(Hybrid-KS) - PKS_AT - PCP
- apmB6 (QHW08555.1; 788 aa, - strand): non-ribosomal peptide synthetase. predicted role: biosynthetic; domain order AMP-binding - PCP
- apmG (QHW08556.1; 496 aa, - strand): FAD-dependent oxidoreductase. predicted role: biosynthetic, additional; domains DAO
- apmH (QHW08557.1; 329 aa, - strand): hypothetical protein. predicted role: biosynthetic, additional; domains APH
- apmI (QHW08558.1; 420 aa, - strand): hypothetical protein
- apmC1 (QHW08559.1; 325 aa, - strand): transketolase. predicted role: biosynthetic, additional
- apmC2 (QHW08560.1; 259 aa, - strand): transketolase. predicted role: biosynthetic, additional; domains DXP_synthase_N
- apmJ (QHW08561.1; 334 aa, + strand): branched-chain amino acid aminotransferase. domain order Aminotran_4
- apmK (QHW08562.1; 353 aa, + strand): gfo/Idh/MocA family oxidoreductase. predicted role: biosynthetic, additional
- apmL (QHW08563.1; 321 aa, + strand): hypothetical protein
- apmM (QHW08564.1; 260 aa, + strand): SDR family oxidoreductase. predicted role: biosynthetic, additional; domain order PKS_KR
- apmR2 (QHW08565.1; 588 aa, - strand): SARP family pathway specific regulatory protein. predicted role: regulatory
- apmR3 (QHW08566.1; 429 aa, + strand): MFS superfamily transporter. predicted role: transport
- apmN (QHW08567.1; 170 aa, - strand): hypothetical protein

References: PMID 30990701, doi:10.7164/antibiotics.30.1